Xanthurenate (cpd01625) in ModelSEED biochemistry

formula C10H6NO4, charge -1, mass 204.0; SMILES O=C([O-])c1cc(=O)c2cccc(O)c2[nH]1; InChIKey FBZONXHGGPHHIY-UHFFFAOYSA-M

Synonyms: 4,8-dihydroxyquinoline-2-carboxylate; Xanthurenic acid; xanthurenic acid

KEGG C02470; MetaCyc XANTHURENATE; ChEBI 71201

Formed in:
- 4-(2-Amino-3-hydroxyphenyl)-2,4-dioxobutanoate => H2O + Xanthurenate (rxn02780)
- 8-Methoxykynurenate => Xanthurenate (rxn02781, EC 2.1.1.-)
- 2-Oxoglutarate + 3-Hydroxykynurenine => H2O + L-Glutamate + Xanthurenate (rxn55971)
- Glyoxalate + 3-Hydroxykynurenine => H2O + Glycine + Xanthurenate (rxn55973)
- Pyruvate + 3-Hydroxykynurenine => H2O + L-Alanine + Xanthurenate (rxn55975)
Consumed in:
- S-Adenosyl-L-methionine + Xanthurenate <=> S-Adenosyl-homocysteine + H+ + 8-Methoxykynurenate (rxn39437)